Reaction: glycolaldehyde (MNXM734590) [side 1] = glycolaldehyde (MNXM734590) [side 2]
Mass and charge balanced. Transport between compartments.
Compounds:
- glycolaldehyde (MNXM734590; chebi:17071), C2H4O2, charge 0, SMILES O=CCO

The same reaction in each source database:
- BiGG: Glycolaldehyde [model boundary] = Glycolaldehyde [extracellular]
- BiGG: Glycolaldehyde [cytosol] = Glycolaldehyde [extracellular]
- BiGG: Glycolaldehyde [mitochondrion] = Glycolaldehyde [cytosol]
- BiGG: Glycolaldehyde [model boundary] = Glycolaldehyde [cytosol]
- ModelSEED: Glycolaldehyde [outside] = Glycolaldehyde [inside]
- ModelSEED: Glycolaldehyde [inside] = Glycolaldehyde [outside]
- VMH: glycolaldehyde [extracellular] => glycolaldehyde [cytosol]
- VMH: glycolaldehyde [extracellular] => glycolaldehyde [periplasm]
- VMH: glycolaldehyde [periplasm] => glycolaldehyde [cytosol]

Names: Glycolaldehyde exchange; Glycoaldehydye reversible transport; Glycoaldehyde mitochondrial transport; DMgcald; RXN0-1683.ce.maizeexp.GLYCOLALDEHYDE_GLYCOLALDEHYDE; glycoaldehyde transport; glycoaldehyde mitochondrial transport; GCALDtm; TRANS-RXNBWI-115506.cd.maizeexp.GLYCOLALDEHYDE_GLYCOLALDEHYDE

Source identifiers: BiGG EX_gcald_e, BiGG GCALDt, BiGG GCALDtm, BiGG SK_gcald_c, ModelSEED rxn09680, ModelSEED rxn09752, ModelSEED rxn38746, VMH GCALDt, VMH GCALDtex, VMH GCALDtpp
MetaNetX MNXR100061
